Koduru2022 - Lactococcus lactis subsp. lactis IL1403 (BioModels MODEL2210190010): Oxidative phosphorylation
Organism: Lactococcus lactis
5 reactions and 15 genes.

1. ATP synthase three protons for one ATP (F1ATPASE), EC 3.6.3.14
   ADP [cytoplasm] + 3 H [extracellular] + Phosphate [cytoplasm] ⇌ ATP [cytoplasm] + H2O [cytoplasm] + 2 H [cytoplasm]
   Genes: COBRAProtein105 and COBRAProtein106 and COBRAProtein107 and COBRAProtein108 and COBRAProtein101 and COBRAProtein102 and COBRAProtein103 and COBRAProtein104

2. cytochrome bd-type quinol oxidase, subunit 1 (CYTBD), EC 1.10.3.11
   O2 + 2 Ubiquinol-8 → 2 H2O + 2 Ubiquinone-8  (cytoplasm)
   Genes: COBRAProtein152 and COBRAProtein151 Closed in the default model.

3. Quinone reductase (QRr), EC 1.6.5.5
   H + Nicotinamide adenine dinucleotide phosphate reduced + Ubiquinone-8 ⇌ NADP+ + Ubiquinol-8  (cytoplasm)
   Genes: COBRAProtein69

4. menaquinol oxidase (CYTBD2), EC 1.10.3.11
   2 H [cytoplasm] + Menaquinol_7 [cytoplasm] + 0.5 O2 [cytoplasm] → H2O [cytoplasm] + 2 H [extracellular] + Menaquinone_7 [cytoplasm]
   Genes: COBRAProtein152 and COBRAProtein151 Closed in the default model.

5. NADH dehydrogenase Menaquinone 7 no proton (NADH7), EC 1.6.5.3
   H + Menaquinone_7 + Nicotinamide adenine dinucleotide reduced → Menaquinol_7 + NAD+  (cytoplasm)
   Genes: COBRAProtein364 or COBRAProtein365 or COBRAProtein362 or COBRAProtein363